DNAJA3 (DnaJ (Hsp40) homolog, subfamily A, member 3)
Signalling relations curated in SPIKE. Organism: Homo sapiens.

Upstream: MYC activates (+) DNAJA3 by transcription regulation. MYC putative target genes [Zeller 2006, PMID 17093053]
Upstream: ATM regulates (effect not stated) DNAJA3 by phosphorylation [Matsuoka 2007, PMID 17525332]
Interacts with: USP7 (IP) [PMID 16713569]; RNF34 (IP) [PMID 16713569]; FAM131C (Y2H) [PMID 16189514, 17145710]; GFI1B (IP) [PMID 16713569]; COIL (IP) [PMID 16713569]; CAB39 (IP) [PMID 16713569]; GRB2 (Y2H) [PMID 18624398]; MAP3K3 (Y2H) [PMID 14743216, 17145710]; MAP3K1 (Y2H) [PMID 14743216, 17145710]; PHLDA3 (Y2H) [PMID 17145710, 17353931]; NFKB1 (IP) [PMID 14743216]; NFKB2 (Y2H) [PMID 14743216, 17145710]; TNFRSF1A (Y2H) [PMID 14743216, 17145710]; TNFRSF1B (Y2H) [PMID 14743216, 17145710]; EGFR (Y2H) [PMID 17145710]; SNRNP70 (IP) [PMID 16713569]; ZBTB22 (IP) [PMID 16189514, 16713569]; ATXN1 (IP) [PMID 16713569]; IFNGR2 (IP) [PMID 16713569]; HSPA8 (IP) [PMID 16713569]; HSPA9 (IP) [PMID 16713569]; HSPA1A (IP) [PMID 16713569]; RASA1 (IP) [PMID 16713569]; RAD51 (IP) [PMID 16713569]; PHGDH (IP) [PMID 16713569]
Interacts with: SMAD9 (IP) [PMID 15231748, 16713569]; RELA (Y2H) [PMID 14743216, 17145710]; NRK (IP) [PMID 16713569]; JAK2 (IP) [PMID 16713569]